Synthetic Pathway for the Synthesis of CN-DPP Comonomers M7, M8 and M9
PMC6225168
